Pathway figure: Proposed model of RTK bypass pathway activation in Tpl2 -/- keratinocytes
Paper: Loss of Tpl2 activates compensatory signaling and resistance to EGFR/MET dual inhibition in v-RAS transduced keratinocytes. Mary B. Kelley, et al. PLoS One. 2022;17(3):e0266017. PMC8947257, F8
Text mining of the figure suggests these Homo sapiens genes: EGFR, STAT3, GRB2, INSR, MTOR

Caption: Numerous RTKs become overactive in the absence of Tpl2. These RTKs can form multiple different partnerships with other RTKs and can compensate for one another, leading to sustained survival and progression signals.
